Category: Bare Lymphocyte Syndrome, Type II, Complementation Group D
Organism: Homo sapiens
Source: DisGeNet, disease

Members (3):
- CIITA, RFX5, RFXANK